TIMP4: pathway-derived functional interactions
Reactome functional interaction network. Organism: Homo sapiens.

TIMP4 is acted on by [expression control] ESR1.